MSC2 (SGD:S000002613)
GO-CAM causal activity model. Organism: Saccharomyces cerevisiae S288C.

Annotated activities:
- MSC2 acts in transmembrane transport [PMID 15277543]
- MSC2 acts in intracellular zinc ion homeostasis [PMID 11058603]
- MSC2 acts in zinc ion transport [PMID 15277543]
- MSC2 has zinc ion binding [PMID 30358795]
- MSC2 has zinc ion transmembrane transporter activity [PMID 11058603]
Other statements:
- MSC2 (located in endoplasmic reticulum) [PMID 26928762]